Pathway figure: Fish nucleic acid PRR signaling pathways
Paper: Sensors of Infection: Viral Nucleic Acid PRRs in Fish. Sarah Poynter, et al. Biology (Basel). 2015 Sep;4(3):460-493. PMC4588145, F1
Candidate Homo sapiens genes, from OCR of the figure and alias matching: TLR9, TLR3, TLR8, TLR7, DDX41, MYD88, TBK1, IRF7, IRF3

Caption: Fish nucleic acid PRR signaling pathways. The cell possesses a number of PRRs capable of sensing nucleic acids (DNA, dsRNA, ssRNA), which can be found on the cell surface, in endosomes, or the cytosol. On the cell surface, the fish-specific TLR22 can sense long extracellular dsRNA molecules and recruit and activate the adaptor protein TICAM-1. Surface SR-As bind nucleic acids (such as DNA and dsRNA) in the extracellular space and transport these nucleic acids into endosomes. Endosomal nucleic acid PRRs include TLR3, which recognizes dsRNA and recruits the adaptor protein TICAM-1. TLR7 and TLR8 are also located in the endosome, where they recognize ssRNA and recruit the adaptor protein MyD88. Lastly, TLR9 and TLR21, located in the endosome, recognize DNA and, like TLR7,8, recruit MyD88 for signaling. With respect to cytosolic nucleic acids, LGP2, RIG-I, and MDA5 (collectively referred to as RLRs) all recognize viral dsRNA in the cytosol and activate IPS-1 for downstream signaling. Endosomal dsRNA can escape (through a yet unknown mechanism), which may be recognized by cytosolic RLRs to activate the downstream signalling pathway via IPS-1 (indicated by a dashed arrow). Cytosolic DNA, on other hand, is recognized by the CDSs. In fish, DDX41 remains the only CDS described thus far. DDX41 activation leads to the recruitment and activation of the adaptor protein STING and subsequent activation of the kinase TBK1. Whether additional CDSs exist is fish is an area of ongoing research. Once the nucleic acid PRRs recognize their specific ligands, their associated adaptor proteins signal through a series of intracellular kinases (not shown) to phosphorylate one, or a combination of, transcription factors (IRF3, 7, and NF-κB). Once activated, these transcription factors translocate to the nucleus and bind to their corresponding regulatory domains to induce the expression of type I IFN and pro-inflammatory cytokines, which together trigger antiviral functions within the host. CDS = cytosolic DNA sensor; CpG DNA = cytosine-phosphate-guanosine deoxyribonucleic acids (DNA); dsRNA = double-stranded ribonucleic acids (RNA); IFN = type I interferon; IKK = IκB kinase; IPS-1 = IFN-β promoter stimulator 1; IRF = interferon regulatory factor; LGP2 = laboratory of genetics and physiology 2; MDA5 = melanoma differentiation-associated gene 5; MyD88 = myeloid differentiation primary response protein 88; NF-κB = neural factor κB; RIG-I = retinoic acid-inducible gene I; single-stranded RNA = ssRNA; STING = stimulator of interferon genes; SR-A = class A scavenger receptor; TBKI = tank-binding kinase-1; TICAM-1 = toll-like receptor adaptor molecule 1; TLR = toll-like receptor.
